NEW EMBO MEMBER’S REVIEW
NEW EMBO MEMBER’S REVIEW. Francesca Granucci, et al. EMBO J. 2003 Jun 2;22(11):2546-2551. PMC156758, F1

Fig. 1. Schematic representation of the DC maturation process. Following a microbial encounter, immature DCs undergo actin cytoskelton rearrangements (which induce downregulation of the phagocytic activity) and increase the efficiency of antigen processing and presentation to prime T cells. Moreover, activated DCs express, with strictly defined kinetics, cytokines and chemokines for activation and control of innate and acquired immune responses. Among the cytokines produced by early activated DCs, IL-2 plays a key role. At early time points, it helps to activate NK cells (IL-2 pathway, see Figure ). At later time points, when DCs have not yet reached the final stage of maturation and still express low levels of costimulatory molecules and peptide–MHC complexes at the cell surface, DC-derived IL-2 cooperates in the activation of T-cell responses (late adaptive response). The possibility that IL-2 can also act on DC in an autocrine fashion cannot be excluded.

Possible Homo sapiens genes, matched automatically to the figure's text: IL4, TRAF2, IL2
